Relations of Homo sapiens DPPA5 in Comparative Toxicogenomics Database, through Pathway Commons
Pathway Commons computed the links between genes from records about chemicals. Many just mean that two genes share a chemical or a treatment in the cited papers.

DPPA5 has its expression controlled by NOG [PMID 27188386].
DPPA5 is affected by 17beta-estradiol [PMID 31614463]; 4,4'-sulfonyldiphenol [PMID 37834465]; belinostat [PMID 26272509, 27188386]; benzo[a]pyrene [PMID 27901495]; bis(2-ethylhexyl) phthalate [PMID 31163220]; bisphenol A [PMID 37834465]; dorsomorphin [PMID 27188386]; entinostat [PMID 26272509, 27188386]; panobinostat [PMID 26272509, 27188386]; perfluorooctane-1-sulfonic acid [PMID 37834465]; trichostatin A [PMID 24935251, 26272509, 27188386]; valproic acid [PMID 24383497, 25979313, 28001369, 29154799].